Ortholog: ubiquitin carboxyl-terminal hydrolase 21
KEGG ortholog K21634
Symbol: USP21
EC: 3.4.19.12

Pathways:
Necroptosis (map04217)

Genes in model organisms:
Homo sapiens (human): USP21
Mus musculus (house mouse): Usp21
Rattus norvegicus (rat): Usp21
